Pathway: L-tryptophan biosynthesis
Organism: Shewanella amazonensis (strain ATCC BAA-1098 / SB2B)

Class: Amino-acid biosynthesis

Sub-pathway: L-tryptophan from chorismate
Step 2 of 5: Anthranilate phosphoribosyltransferase, gene trpD (Sama_2131), UniProt A1S7I0, EC 2.4.2.18
  N-(5-phospho-beta-D-ribosyl)anthranilate + diphosphate = 5-phospho-alpha-D-ribose 1-diphosphate + anthranilate [RHEA:11768]
  Cofactors: Mg(2+)
  Evidence for the pathway: by sequence model
Step 5 of 5: Tryptophan synthase alpha chain, gene trpA (Sama_2134), UniProt A1S7I3, EC 4.2.1.20
  (1S,2R)-1-C-(indol-3-yl)glycerol 3-phosphate + L-serine = D-glyceraldehyde 3-phosphate + L-tryptophan + H2O [RHEA:10532]
  Function: The alpha subunit is responsible for the aldol cleavage of indoleglycerol phosphate to indole and glyceraldehyde 3-phosphate.
  Evidence for the pathway: by sequence model
Step 5 of 5: Tryptophan synthase beta chain, gene trpB (Sama_2133), UniProt A1S7I2, EC 4.2.1.20
  (1S,2R)-1-C-(indol-3-yl)glycerol 3-phosphate + L-serine = D-glyceraldehyde 3-phosphate + L-tryptophan + H2O [RHEA:10532]
  Cofactors: pyridoxal 5'-phosphate
  Function: The beta subunit is responsible for the synthesis of L-tryptophan from indole and L-serine.
  Evidence for the pathway: by sequence model
